An enzyme class
Reactions measured:
- (2S,3R)-3-Hydroxybutane-1,2,3-tricarboxylate <-> H2O + (Z)-But-2-ene-1,2,3-tricarboxylate

EC 4.2.1.99, 2-methylisocitrate dehydratase (SABIO-RK enzyme)
Other names: (2S,3R)-3-hydroxybutane-1,2,3-tricarboxylate hydro-lyase [(Z)-but-2-ene-1,2,3-tricarboxylate-forming]; (2S,3R)-3-hydroxybutane-1,2,3-tricarboxylate hydro-lyase
Class: Lyases > Carbon-oxygen lyases > Hydro-lyases